A KEGG ortholog group

## Reactions catalysed
(3R)-3-Hydroxyacyl-CoA <=> trans-2,3-Dehydroacyl-CoA + H2O (R09698)

## Functional classification
KEGG Orthology (KO) > Not Included in Pathway or Brite > Unclassified: metabolism > Enzymes with EC numbers
Enzymes > 4. Lyases > 4.2  Carbon-oxygen lyases > 4.2.1  Hydro-lyases > 4.2.1.119  enoyl-CoA hydratase 2

This ortholog is enoyl-CoA hydratase.
KEGG ortholog K19659
Symbol: phaJ
EC: 4.2.1.119

## Cross-references
COG: COG2030

## References
Fukui T et al. Expression and characterization of (R)-specific enoyl coenzyme A hydratase involved in polyhydroxyalkanoate biosynthesis by Aeromonas caviae. J Bacteriol 180:667-73 (1998) PMID:9457873
